MNXR131983: peptide deformylase

Reaction: N-Formyl-Nle-Arg-NH2 + H2O = Nle-Arg-NH2 + formate
Not balanced or not checked.
Compounds:
- N-Formyl-Nle-Arg-NH2 (MNXM168551; sabiorkM:28758)
- H2O (WATER; mnx:WATER), H2O, charge 0, SMILES [H]O[H]
- Nle-Arg-NH2 (MNXM168700; sabiorkM:28757)
- formate (MNXM39; chebi:15740), CHO2, charge -1, SMILES [H]C(=O)[O-]
EC numbers: 3.5.1.88 (peptide deformylase)

The same reaction in each source database:
- SABIO-RK 13367: H2O + N-Formyl-Nle-Arg-NH2 = Formate + Nle-Arg-NH2
